Organism: Lactobacillus plantarum WCFS1
Source: RegPrecise 3
Regulator type: RNA regulatory element
Size: 1 genes in 1 operons
Method: comparative genomics reconstruction; positions are relative to the first gene's start codon

Regulated operons:
- thrS. Element: GAAAACAGATGCAAA... at -295 (score 65.3). Genes: thrS (lp_1514): Threonyl-tRNA synthetase (EC 6.1.1.3).

Regulon: T-box(Thr) regulon
Biological process: Amino acid metabolism
Effector: Thr-tRNA
Regulator family: RF00230
Regulog: T-box(Thr) - Lactobacillaceae
